One subsystem of iACB23LX: Novel high-quality model of A. baumannii ATCC 17978 (BioModels MODEL2309120001), a genome-scale metabolic model of Acinetobacter baumannii ATCC 17978: 23 reactions and 28 genes.

1. L-Arogenate hydro-lyase, EC 4.2.1.51, 4.2.1.91
   L-Arogenate + H+ => CO2 + H2O + L-Phenylalanine  (cytosol)
   Genes: YP_001085302.1

2. Phenylalanine transaminase, EC 2.6.1.1, 2.6.1.5, 2.6.1.57, 2.6.1.9
   2-Oxoglutarate + L-Phenylalanine <=> L-Glutamate + Phenylpyruvate  (cytosol)
   Genes: YP_001083168.1 or YP_001083734.1 or YP_001084498.1 or YP_001085022.1 or YP_001085528.1 or YP_001086361.1

3. Tyrosine transaminase, EC 2.6.1.1, 2.6.1.5, 2.6.1.57, 2.6.1.9
   2-Oxoglutarate + L-Tyrosine <=> 3-(4-Hydroxyphenyl)pyruvate + L-Glutamate  (cytosol)
   Genes: YP_001083168.1 or YP_001083734.1 or YP_001084498.1 or YP_001085022.1 or YP_001085528.1 or YP_001086361.1

4. Tyrosine transaminase  irreversible, EC 2.6.1.1, 2.6.1.5, 2.6.1.57, 2.6.1.9
   3-(4-Hydroxyphenyl)pyruvate + L-Glutamate => 2-Oxoglutarate + L-Tyrosine  (cytosol)
   Genes: YP_001083168.1 or YP_001083734.1 or YP_001085528.1

5. 3-deoxy-D-arabino-heptulosonate 7-phosphate synthetase, EC 2.5.1.54
   D-Erythrose 4-phosphate + H2O + Phosphoenolpyruvate => 2-Dehydro-3-deoxy-D-arabino-heptonate 7-phosphate + Phosphate  (cytosol)
   Genes: YP_001084693.1 or YP_001084937.1

6. 3-dehydroquinate synthase, EC 4.2.3.4
   2-Dehydro-3-deoxy-D-arabino-heptonate 7-phosphate => 3-Dehydroquinate + Phosphate  (cytosol)
   Genes: YP_001086184.1

7. 3-dehydroquinate dehydratase, irreversible, EC 4.2.1.10
   3-Dehydroquinate => 3-Dehydroshikimate + H2O  (cytosol)
   Genes: YP_001084218.1 or YP_001084912.1 or YP_001085038.1

8. Shikimate dehydrogenase, EC 1.1.1.25, 1.1.1.282
   3-Dehydroshikimate + H+ + Nicotinamide adenine dinucleotide phosphate - reduced <=> Nicotinamide adenine dinucleotide phosphate + Shikimate  (cytosol)
   Genes: YP_001086108.2

9. Shikimate kinase, EC 2.7.1.71
   ATP + Shikimate => ADP + H+ + Shikimate 5-phosphate  (cytosol)
   Genes: YP_001086185.1

10. 3-phosphoshikimate 1-carboxyvinyltransferase, EC 2.5.1.19
   Phosphoenolpyruvate + Shikimate 5-phosphate <=> 5-O-(1-Carboxyvinyl)-3-phosphoshikimate + Phosphate  (cytosol)
   Genes: YP_001085301.1

11. Chorismate synthase, EC 4.2.3.5
   5-O-(1-Carboxyvinyl)-3-phosphoshikimate => Chorismate + Phosphate  (cytosol)
   Genes: YP_001084723.2

12. Anthranilate synthase, EC 4.1.3.27
   Chorismate + L-Glutamine => Anthranilate + L-Glutamate + H+ + Pyruvate  (cytosol)
   Genes: YP_001083351.1 or YP_001085306.1 or YP_001085376.1

13. Anthranilate phosphoribosyltransferase, EC 2.4.2.18
   Anthranilate + 5-Phospho-alpha-D-ribose 1-diphosphate => Diphosphate + N-(5-Phospho-D-ribosyl)anthranilate  (cytosol)
   Genes: YP_001085306.1 or YP_001085380.1

14. Phosphoribosylanthranilate isomerase (irreversible), EC 5.3.1.24
   N-(5-Phospho-D-ribosyl)anthranilate => 1-(2-Carboxyphenylamino)-1-deoxy-D-ribulose 5-phosphate  (cytosol)
   Genes: YP_001085884.1

15. Indole-3-glycerol-phosphate synthase, EC 4.1.1.48
   1-(2-Carboxyphenylamino)-1-deoxy-D-ribulose 5-phosphate + H+ => C'-(3-Indolyl)-glycerol 3-phosphate + CO2 + H2O  (cytosol)
   Genes: YP_001085381.1

16. Tryptophan synthase (indoleglycerol phosphate), EC 4.2.1.20
   C'-(3-Indolyl)-glycerol 3-phosphate + L-Serine => Glyceraldehyde 3-phosphate + H2O + L-Tryptophan  (cytosol)
   Genes: YP_001084721.2 or YP_001085878.2 or YP_001085883.1

17. Tryptophan synthase (indoleglycerol phosphate), EC 4.1.2.8, 4.2.1.20
   C'-(3-Indolyl)-glycerol 3-phosphate => Glyceraldehyde 3-phosphate + Indole  (cytosol)
   Genes: YP_001085878.2

18. Tryptophan synthase (indole), EC 4.2.1.122, 4.2.1.20
   Indole + L-Serine => H2O + L-Tryptophan  (cytosol)
   Genes: YP_001084721.2 or YP_001085883.1

19. Anthranilate synthase 2, EC 4.1.3.27
   Chorismate + Ammonium => Anthranilate + H2O + H+ + Pyruvate  (cytosol)
   Genes: YP_001083351.1 or YP_001085376.1

20. Chorismate mutase, EC 5.4.99.5
   Chorismate => Prephenate  (cytosol)
   Genes: YP_001085113.1 or YP_001085302.1

21. Prephenate dehydrogenase, EC 1.3.1.12
   Nicotinamide adenine dinucleotide + Prephenate => 3-(4-Hydroxyphenyl)pyruvate + CO2 + Nicotinamide adenine dinucleotide - reduced  (cytosol)
   Genes: YP_001085301.1

22. Prephenate dehydratase, EC 4.2.1.51, 4.2.1.91
   H+ + Prephenate => CO2 + H2O + Phenylpyruvate  (cytosol)
   Genes: YP_001085302.1

23. Quinate dehydrogenase  pyrroloquinoline quinone, EC 1.1.5.8, 1.1.99.25
   Pyrroloquinoline-quinone + Quinate <=> 3-Dehydroquinate + Reduced pyrroloquinoline-quinone  (cytosol)
   Genes: YP_001084909.1

Subsystem: Phenylalanine, tyrosine and tryptophan biosynthesis